Pathway figure: Targeting HIF-1A by Natural and Synthetic Compounds: A Promising Approach for Anti-Cancer Therapeutics Development
Paper: Targeting HIF-1α by Natural and Synthetic Compounds: A Promising Approach for Anti-Cancer Therapeutics Development. Rituparna Ghosh, et al. Molecules. 2022 Aug;27(16):5192. PMC9413992, F1
Text mining of the figure suggests these Mus musculus genes: Hif1a, Mtor, oh

Caption: Molecular mechanism of regulation of HIF-1α in hypoxic and normoxic conditions. The figure represents the induction of HIF-1α translation via PI3K/AKT/mTOR pathway. On binding to growth factors at receptor tyrosin kinase PI3K becomes activated which further induces AKT and mTOR pathway activation followed by phosphorylation of S6. HIF-1α synthesis is induced by eIF-4E which binds to HIF-1 α upon activation by 4E-BP1 which is a downstream signaling molecule of mTOR. In the presence of oxygen, Pro-402, Pro-564 in ODD and Asn-803 in CTAD are hydroxylated by PHD and FIH. As represented in the figure, hydroxylation at Asn-803 prevents binding of P300/CBP to HIF-1 α in normoxic conditions, whereas, hydroxylation at Proline residues allow VHL- elongine-C-elongine-B-Cullin-2 complex to bind at ODD of HIF-1α followed ubiquitination of HIF-1α via 26 proteasome. Expression of HIF-1α is also regulated by IPAS, a variant of HIF-3 which binds with HIF-1α to form an abortive complex. In hypoxic conditions, P300/CBP binds at CTAD which prevents degradation of HIF-1α. HIF-1α enters nucleus and forms active transcription factor by binding with HIF-1β in order to transcribe genes for angiogenesis, metastasis, and survival of cancer stem cells in tumor tissue.
